Organism: Acidithiobacillus ferrooxidans (strain ATCC 23270 / DSM 14882 / CIP 104768 / NCIMB 8455) (Ferrobacillus ferrooxidans (strain ATCC 23270))

Sub-pathway: chorismate from D-erythrose 4-phosphate and phosphoenolpyruvate
Step 2 of 7: 3-dehydroquinate synthase, gene aroB (AFE_0733), UniProt B7J629, EC 4.2.3.4
  7-phospho-2-dehydro-3-deoxy-D-arabino-heptonate = 3-dehydroquinate + phosphate [RHEA:21968]
  Cofactors: Co(2+), Zn(2+), NAD(+)
  Location: Cytoplasm
  Function: Catalyzes the conversion of 3-deoxy-D-arabino-heptulosonate 7-phosphate (DAHP) to dehydroquinate (DHQ).
  Evidence for the pathway: by sequence model
Step 6 of 7: 3-phosphoshikimate 1-carboxyvinyltransferase, gene aroA (AFE_0901), UniProt B7J781, EC 2.5.1.19
  3-phosphoshikimate + phosphoenolpyruvate => 5-O-(1-carboxyvinyl)-3-phosphoshikimate + phosphate [RHEA:21256]
  Location: Cytoplasm
  Evidence for the pathway: by sequence model
Step 7 of 7: Chorismate synthase, gene aroC (AFE_1972), UniProt B7JC67, EC 4.2.3.5
  5-O-(1-carboxyvinyl)-3-phosphoshikimate = chorismate + phosphate [RHEA:21020]
  Cofactors: FMNH2
  Evidence for the pathway: by sequence model

Pathway: chorismate biosynthesis (metabolic intermediate biosynthesis) in Acidithiobacillus ferrooxidans (strain ATCC 23270 / DSM 14882 / CIP 104768 / NCIMB 8455) (Ferrobacillus ferrooxidans (strain ATCC 23270)).
